Caption: The antiviral effects of IFN-λ are evident at epithelial surfaces, including the respiratory tract, gastrointestinal tract, and skin. A. IFN-λ is a dominant IFN produced following viral infection in the respiratory tract. Respiratory epithelial cells can respond to both IFN-λ and IFNα/β to activate an antiviral response. Th1-skewing induced by IFN-λ reduces the severity of allergic asthma. B. The fenestrated endothelium of the liver creates a tissue architecture in which hepatocytes directly contact blood in liver sinusoids. Hepatocytes are the primary cellular targets for HBV and HCV, and are highly responsive to IFN-λ. A role for IFN-λ in controlling HCV infection is suggested by the association between HCV clinical outcome and numerous SNPs within the IFNL locus. C. IFN-λ has a key role in gastrointestinal tract immunity because unlike respiratory epithelial cells, gut epithelial cells do not respond to IFN-α/β and therefore rely upon IFN-λ to activate an antiviral response. The antiviral effects of IFN-λ may be especially important for restricting the shedding and transmission of enteric viruses. Immunity in the gastrointestinal tract is shaped by the bacterial microbiome; the ability of gut microbes to promote viral persistence requires IFN-λ signaling, although the mechanism of this interaction remains unclear. D. IFN-λ signaling tightens the endothelial junctions of the blood-brain barrier, which reduces viral neuroinvasion from the circulation. The tightening activity of IFN-λ is STAT1- independent, implicating a non-canonical signaling pathway. E. Psoriasis and atopic dermatitis are chronic inflammatory conditions of the skin characterized by breakdown of the epithelial barrier. Compared to lesions from atopic dermatitis patients, psoriasis lesions exhibit elevated IFN-λ production and enhanced expression of ISGs. This may explain why disseminated viral skin infections are common in patients with atopic dermatitis but not psoriasis.
Paper: Interferon-λ: immune functions at barrier surfaces and beyond. Helen M. Lazear, et al. Immunity. ;43(1):15-28. PMC4527169, F2
Pathway figure: Interferon-λ: immune functions at barrier surfaces and beyond
